Receptor: Lrp1b
Organism: Mus musculus
Protein name: Low-density lipoprotein receptor-related protein 1B

Ligands in cell-cell communication lists:
1. Serpine1 (Plasminogen activator inhibitor 1): listed by CellTalkDB, ConnectomeDB2025; inferred from the human pair; PMID 12194987
2. Plaur (Urokinase plasminogen activator surface receptor): listed by Baccin 2020; most lists have ligand and receptor the other way round; membrane ligand; curators' verdict: correct; PMID 21711236